EC 4.99.1.2: alkylmercury lyase (BRENDA) (part 1 of 2)
Reaction: an alkylmercury + H+ = an alkane + Hg2+
Class: Lyases > Other lyases > Sole sub-subclass for lyases that do not belong in the other subclasses
Synonyms: alkylmercury mercuric-lyase, lyase, alkylmercury, merB, MerB1, MerB2, MerB3, organomercurial lyase, organomercury lyase
BRENDA pathways: phenylmercury acetate degradation
MetaCyc pathways: phenylmercury acetate degradation

Protein in Escherichia coli: overproducing strain [Walsh 1986]; studied in [Walts 1988, Begley 1986a, Begley 1986b, Griffin 1987, Melnick 2007, Kotrba 2009]; expression in Arabidopsis thaliana [Bizily 2000, Bizily 2003]; plasmid R831b [Benison 2004]; merB (Q9S4I1), merB (Q9S4I2), merB (Q9S4I3) (merB (Q9S4I1): isoenzyme pIAAD14; merB (Q9S4I2): isoenzyme pIAAD2; merB (Q9S4I3): isoenzyme pIAAD3) [Murtaza 2005]; merB (P77072) (gene merB encoded on plasmid R831b) [Lafrance-Vanasse 2009]; merB (P77072) [Parks 2009, Li 2010, Wahba 2016, Wahba 2017, Silva 2015]
Reaction and mechanism in Escherichia coli: RHg+ + H+ = RH + Hg2+ (mechanism) [Walsh 1986, Walts 1988, Begley 1986a]
Natural substrates and products in Escherichia coli: organo-tin compounds -> ? (degradation of biocides, resistant organisms) [Walsh 1986]; organomercurial salts -> ? (microbial detoxification) [Begley 1986b]; CH3Hg+ + H+ -> CH4 + Hg2+ (theoretical insights into the mechanism of Hg-C bond protonolysis in methyl mercury coordinated by the tris(2-mercapto-1-tert-butylimidazolyl)hydroborato ligand, the structural and functional analogue of the organomercurial lyase MerB, different cleavage pathways including both frontside and backside attack transition states are systematically studied by the hybrid density functional method B3LYP) [Li 2010]
Substrates and products in Escherichia coli: alkyl mercuric halides + H+ -> ? (primary, secondary, tertiary) [Walsh 1986]; cis-2-butenylmercuric chloride + H+ -> ? [Walsh 1986, Begley 1986b]; crotonyl mercuric bromide + H+ -> crotonaldehyde + Hg2+ + Br- [Walsh 1986, Begley 1986b]; methyl mercuric chloride + H+ -> CH4 + Hg2+ + Cl- [Walsh 1986, Begley 1986b]; not: dimethyl mercury [Walsh 1986]; n-butyl mercurial + H+ -> ? [Walsh 1986]; phenylmercuric chlorides + H+ -> ? [Walsh 1986]; RHg+ + H+ -> RH + Hg2+ [Walsh 1986, Griffin 1987, Melnick 2007, Parks 2009]; vinyl mercuric bromide + H+ -> ethene + Hg+ + Br- [Walsh 1986, Begley 1986b]; organotannanes + H+ -> ? [Walts 1988]; RHg+ + H+ => RH + Hg2+ [Walts 1988, Begley 1986a, Begley 1986b]; tetramethyltin + H+ -> ? [Walts 1988]; tetravinyltin + H+ -> ? [Walts 1988]; triethylvinyltin + H+ -> ? [Walts 1988]; trimethyltin + H+ -> ? [Walts 1988]; trimethyltin fluoride + H+ -> ? [Walts 1988]; CH3Hg+ + H+ -> CH4 + Hg2+ [Begley 1986a]; n-butyl mercuric chloride + H+ -> ? [Begley 1986b]; organomercurial salts + H+ -> ? (primary, secondary, tertiary, alkyl, vinyl, allyl, aryl) [Begley 1986b]; phenyl mercuric acetate + H+ -> benzene + Hg2+ + acetate [Begley 1986b, Murtaza 2005]; sec-butyl mercuric bromide + H+ -> ? [Begley 1986b]; tert-butyl mercuric chloride + H+ -> ? [Begley 1986b]; mechanism for the cleavage of the carbon-mercury bond and the formation of the MerB-Hg complex, modelling, overview. Hg2+ binding structure of wild-type and mutant enzymes, overview [Lafrance-Vanasse 2009]; diethyllead + H+ -> 2 ethane + Pb2+ [Wahba 2017]; diethyltin + 2 H+ -> 2 ethane + Sn2+ [Wahba 2017]; MerB cleavage reaction involves heterolytic carbon-metal bond cleavage, Cys thiol deprotonation, protonation of the formal carbanion, and metal binding to the Cys thiolate. The first two steps are endothermic, and the last two would be exothermic [Wahba 2017]; quantum chemical computations of the reaction steps leading to the removal of Hg2+ from MerB. The most straightforward pathway proceeds through proton transfer from the attacking thiol to Cys159, leading to its removal from the mercury coordination sphere, followed by a slower attack of a second thiol, which removes Cys96. The other pathway involves Asp99 in an accessory role and affords a lower activation enthalpy, around 14 kcal/mol. Kinetic simulation strongly suggests that in vivo the thiolate-only pathway is operative, and the Asp-assisted pathway is prevented by steric factors [Silva 2015]
Cofactors in Escherichia coli: no cofactors [Walsh 1986, Begley 1986b]
Metals and ions in Escherichia coli: no associated metals [Walsh 1986, Begley 1986b]; copper (paramagnetic Cu(II) is bound to the active site cysteine residues of mutant MerB D99S) [Wahba 2016]
Inhibitors (-) in Escherichia coli: dimethyltin dibromide [Walts 1988]; strong substrate inhibition above 1 mM [Begley 1986b]; dithiothreitol [Benison 2004]; dimethyltin (initial binding is to residue D99, and compound subsequently binds to C96, which induces a conformation change in the active site) [Wahba 2017]; trimethyllead (compound is not cleaved and binds only to residue D99) [Wahba 2017]
KM in Escherichia coli: 0.5 mM for tetravinyltin [Walts 1988]; 1 mM for triethylvinyltin [Walts 1988]; 0.5 mM for methyl mercuric chloride [Begley 1986b]; 0.8 mM for sec-butyl mercuric bromide [Begley 1986b]; 0.8 mM for tert-butyl mercuric chloride [Begley 1986b]; 0.9 mM for phenyl mercuric acetate [Begley 1986b]; 0.9 mM for n-butyl mercuric chloride [Begley 1986b]; 1 mM for vinylmercuric bromide [Begley 1986b]; 1.3 mM for crotonyl mercuric bromide [Begley 1986b]; 3.3 mM for cis-2-butenylmercuric chloride [Begley 1986b]
kcat in Escherichia coli: 0.0167 s-1 for methyl mercuric chloride [Walsh 1986]; 0.333 s-1 for n-butyl mercurial [Walsh 1986]; 4 s-1 for cis-2-butenyl mercuric chloride [Walsh 1986]; 0.00333 s-1 for tetravinyltin [Walts 1988]
Specific activity in Escherichia coli: 0.06 µmol/min/mg [Begley 1986b]; isoenzyme pIAAD3 80% conversion of phenyl mercuric acetate into inorganic mercury within 1 h of incubation at 37°C [Murtaza 2005]
Function in Escherichia coli: quantum chemical calculations have been performed to compare the two chief candidate mechanisms for the Hg-C protonolysis catalyzed by the organomercurial lyase, MerB. The coordination of R-Hg(II) by two cysteine thiolates is necessary and sufficient to activate the Hg-C bond toward protonolysis. [Parks 2009]; theoretical insights into the mechanism of Hg-C bond protonolysis in methyl mercury coordinated by the tris(2-mercapto-1-tert-butylimidazolyl)hydroborato ligand, the structural and functional analogue of the organomercurial lyase MerB, different cleavage pathways including both frontside and backside attack transition states are systematically studied by the hybrid density functional method B3LYP [Li 2010]
Variants in Escherichia coli: coexpression of enzyme and mercuric reductase in Arabidopsis thaliana leads to growth on 50fold higher methylmercury concentrations than wild type plants [Bizily 2000]; engineering of enzyme as to be targeted for accumulation in the endoplasmic reticulum and for secretion to the cell wall rendering the expressing plants resistant to organic mercury [Bizily 2003]; C159S (site-directed mutagenesis, inactive mutant) [Lafrance-Vanasse 2009]; C160S (site-directed mutagenesis, mutant enzyme with moderately reduced activity) [Lafrance-Vanasse 2009]; C96S (site-directed mutagenesis, inactive mutant) [Lafrance-Vanasse 2009]; D99N (Cu(II) is bound to the active site cysteine residues) [Wahba 2016]; D99S (mutation mimicks the sequence of Bacillus megaterium MerB. Cu(II) is bound to the active site cysteine residues and is displaced following the addition of either an organomercurial substrate or an ionic mercury product) [Wahba 2016]
Subunits in Escherichia coli: monomer (1 * 22400, SDS-PAGE) [Begley 1986b]
Molecular weight in Escherichia coli: 22400 Da (SDS-PAGE) [Begley 1986b]; 32000 Da (gel filtration) [Begley 1986b]; 22400 Da (isoenzyme pIAAD3, SDS-PAGE) [Murtaza 2005]
Temperature optimum in Escherichia coli: 37 °C (enzyme assay at) [Walts 1988, Begley 1986b]
Crystal structure in Escherichia coli: X-ray absorption spectroscopy of the enzyme/Hg/dithiothreitol complex [Benison 2004]; purified recombinant wild-type and mutant MerBs. MerB, C96S MerB, C159S MerB, and C160S MerB, in the free and mercury-bound form, by vapor diffusion at 23°C and pH 5.5 using either a 1:1 or 1:2 mixture of protein solution, containing 8 mg/ml initial protein concentration, and precipitant buffer, respectively, that is equilibrated against a reservoir of precipitant buffer , X-ray diffraction structure determination and analysis at 1.6-1.8 A resolution [Lafrance-Vanasse 2009]; mutant D99S, in complex with Cu(II), Hg and p-chloromercuribenzoate, to 1.24-1.95 A resolution [Wahba 2016]; in complex with dimethyltin, diethyltin, and triethyltin, to 1.53-2.0 A resolution [Wahba 2017]
Cloning in Escherichia coli: expression in Escherichia coli BL21-DE3 [Benison 2004]; gene pIAAD3, expression in Escherichia coli strains DH5ALPHA and SG13009 [Murtaza 2005]; gene merB, overexpression in Arabidopsis thaliana of cytoplasmic MerB allows the transgenic plants to grow at 5fold higher methyl mercury concentrations compared to wild-type controls, the additional expression of merApe9 in merA/merB hybrid plants further improves tolerance by a factor of 10 and promots efficient phenyl mercury removal and Hg0 volatization from a model solution, overexpression in Nicotiana tabacum chloroplasts, the phenotype shows doubled biomass yield with seedlings grown on medium with 0.4 mM phenyl-Hg2+. More than a 10fold higher volatization rate is further achieved by the targeting of MerB in the endoplasmic reticulum of merA/merB, where MerB exhibits more than 20times higher specific activity than in plants with cytoplasmically distributed MerB [Kotrba 2009]; expression in Escherichia coli [Wahba 2016]
Purification in Escherichia coli: enzyme copurifies with bound Cu2+ [Wahba 2016]
Application in Escherichia coli: biotechnology (coexpression of enzyme and mercuric reductase in Arabidopsis thaliana leads to growth on 50fold higher methylmercury concentrations than wild-type plants) [Bizily 2000]; biotechnology (engineering of enzyme as to be targeted for accumulation in the endoplasmic reticulum and for secretion to the cell wall rendering the expressing plants resistant to organic mercury) [Bizily 2003]; environmental protection (detoxification of organomercury compounds is of critical importance. The bioorganometallic chemistry of mercury in a sulfur-rich coordination environment is studied in order emulate the structure and function of MerB. One of the three non-structural cysteine residues of MerB that are crucial for enzymatic activity is required to coordinate [HgR]+ in a linear manner, a second cysteine is required to activate the Hg-alkyl group toward protolytic cleavage, and the third cysteine is required to effect the cleavage reaction.) [Melnick 2007]
Names used in Escherichia coli: merB [Benison 2004, Murtaza 2005, Melnick 2007, Kotrba 2009, Lafrance-Vanasse 2009, Parks 2009, Li 2010, Wahba 2016]; alkylmercury mercuric-lyase [Melnick 2007]; organomercurial lyase [Melnick 2007, Kotrba 2009, Parks 2009, Li 2010]

Protein in Priestia megaterium: merB2 (Q7DJN2) [Huang 1999]; merB3 (Q9RHR0) (merB3 (Q9RHR0): isoform MerB3) [Chien 2010]; merB2 (Q7DJN2) (isoform MerB2) [Wahba 2016]
Substrates and products in Priestia megaterium: ethylmercury chloride -> ? (merB3 gene product) [Huang 1999]; fluorescein mercury acetate -> ? (merB3 gene product) [Huang 1999]; methylmercury chloride -> ? (merB3 gene product) [Huang 1999]; p-chloromercuribenzoate -> Hg2+ + p-hydroxybenzoate (merB3 gene product) [Huang 1999]; phenylmercury acetate -> ? (merB3 gene product) [Huang 1999]; thimerosal -> ? (merB3 gene product) [Huang 1999]; ethylmercury chloride -> Hg2+ + ? (about 10% organomercury remaining after 24 h incubation) [Chien 2010]; ethylmercury chloride -> Hg2+ + ? (about 12% organomercury remaining after 24 h incubation) [Chien 2010]; methylmercury chloride -> Hg2+ + ? (about 12% organomercury remaining after 24 h incubation) [Chien 2010]; methylmercury chloride -> Hg2+ + ? (best substrate, about 5% organomercury remaining after 24 h incubation) [Chien 2010]; p-chloromercuribenzoate -> Hg2+ + p-hydroxybenzoate (about 12% organomercury remaining after 24 h incubation) [Chien 2010]; p-chloromercuribenzoate -> Hg2+ + p-hydroxybenzoate (about 7% organomercury remaining after 24 h incubation) [Chien 2010]; phenylmercury acetate -> ? (about 50% organomercury remaining after 24 h incubation) [Chien 2010]; phenylmercury acetate -> ? (about 65% organomercury remaining after 24 h incubation) [Chien 2010]; thimerosal -> Hg2+ + ? (about 12% organomercury remaining after 24 h incubation) [Chien 2010]; thimerosal -> Hg2+ + ? (about 7% organomercury remaining after 24 h incubation) [Chien 2010]
Function in Priestia megaterium: physiological function (organomercury lyase is a key enzyme in bacterial detoxification and bioremediation of organomercurials) [Chien 2010]
Crystal structure in Priestia megaterium: to 1.24 A resolution, comparison with strucutre of Escherichia coli MerB mutant D99S [Wahba 2016]
Cloning in Priestia megaterium: three genes [Huang 1999]; expressed in Escherichia coli BL21 (DE3) pLysS cells [Chien 2010]; expression in Escherichia coli [Wahba 2016]
Names used in Priestia megaterium: merB [Chien 2010]; MerB1 (isoform) [Chien 2010]; MerB2 (isoform) [Chien 2010]; MerB3 (isoform) [Chien 2010]; organomercury lyase [Chien 2010]; MerB2 [Wahba 2016]

Protein in Pseudomonas sp.: K-62 [Tezuka 1976]; studied in [Chien 2010]; I2FG55 [Sone 2013]
Substrates and products in Pseudomonas sp.: ethylmercuric chloride + H+ -> C2H6 + Hg2+ + Cl- [Tezuka 1976]; methylmercuric chloride + H+ -> CH4 + Hg2+ + Cl- [Tezuka 1976]; p-chloromercuribenzoate -> Hg2+ + p-hydroxybenzoate [Tezuka 1976]; phenylmercuric acetate + H+ -> benzene + Hg+ + Cl- [Tezuka 1976]; RHg+ + H+ -> RH + Hg2+ [Tezuka 1976]; ethylmercury chloride -> Hg2+ + ? (about 1% organomercury remaining after 72 h incubation) [Chien 2010]; methylmercury chloride -> Hg2+ + ? (best substrate, less than 1% organomercury remaining after 72 h incubation) [Chien 2010]; p-chloromercuribenzoate -> Hg2+ + p-hydroxybenzoate (about 40% organomercury remaining after 72 h incubation) [Chien 2010]; phenylmercury acetate -> ? (about 65% organomercury remaining after 72 h incubation) [Chien 2010]; thimerosal -> Hg2+ + ? (about 3% organomercury remaining after 72 h incubation) [Chien 2010]
KM in Pseudomonas sp.: 0.053 mM for p-chloromercuribenzoic acid [Tezuka 1976]
Function in Pseudomonas sp.: physiological function (organomercury lyase is a key enzyme in bacterial detoxification and bioremediation of organomercurials) [Chien 2010]
Molecular weight in Pseudomonas sp.: 19000 Da (gel filtration) [Tezuka 1976]
pH optimum in Pseudomonas sp.: 7 [Tezuka 1976]
pH range in Pseudomonas sp.: 5.5-9 [Tezuka 1976]
Temperature optimum in Pseudomonas sp.: 50 °C [Tezuka 1976]
Temperature range in Pseudomonas sp.: 30-60 °C [Tezuka 1976]
Stability in Pseudomonas sp.: inactivated by freezing [Tezuka 1976]
Storage in Pseudomonas sp.: stable for at least 3 months, pH 7.5, 5% glycerol, 2°C [Tezuka 1976]
Cloning in Pseudomonas sp.: expressed in Escherichia coli BL21 (DE3) pLysS cells [Chien 2010]
Names used in Pseudomonas sp.: merB [Chien 2010]; MerB1 (isoform) [Chien 2010]; MerB2 (isoform) [Chien 2010]; organomercury lyase [Chien 2010]; MerB2 [Sone 2013]; organomercurial lyase [Sone 2013]

Protein in Bacillus cereus: studied in [Izaki 1985]; merB1 (P16172) (isoform MerB3) [Chien 2010]
Substrates and products in Bacillus cereus: RHg+ + H+ -> RH + Hg2+ [Izaki 1985]; ethylmercury chloride -> Hg2+ + ? (about 10% organomercury remaining after 24 h incubation) [Chien 2010]; methylmercury chloride -> Hg2+ + ? (about 10% organomercury remaining after 24 h incubation) [Chien 2010]; p-chloromercuribenzoate -> Hg2+ + p-hydroxybenzoate (about 10% organomercury remaining after 24 h incubation) [Chien 2010]; phenylmercury acetate -> ? (about 45% organomercury remaining after 24 h incubation) [Chien 2010]; thimerosal -> Hg2+ + ? (about 10% organomercury remaining after 24 h incubation) [Chien 2010]
Function in Bacillus cereus: physiological function (organomercury lyase is a key enzyme in bacterial detoxification and bioremediation of organomercurials) [Chien 2010]
Cloning in Bacillus cereus: expressed in Escherichia coli BL21 (DE3) pLysS cells [Chien 2010]
Names used in Bacillus cereus: merB [Chien 2010]; MerB1 (isoform) [Chien 2010]; MerB2 (isoform) [Chien 2010]; MerB3 (isoform) [Chien 2010]; organomercury lyase [Chien 2010]

Protein in Staphylococcus aureus: studied in [Laddaga 1987, Chien 2010, Mathema 2011]
Substrates and products in Staphylococcus aureus: RHg+ + H+ -> RH + Hg2+ [Laddaga 1987]; ethylmercury chloride -> Hg2+ + ? (about 13% organomercury remaining after 24 h incubation) [Chien 2010]; methylmercury chloride -> Hg2+ + ? (about 52% organomercury remaining after 24 h incubation) [Chien 2010]; p-chloromercuribenzoate -> Hg2+ + p-hydroxybenzoate (about 18% organomercury remaining after 24 h incubation) [Chien 2010]; phenylmercury acetate -> ? (about 55% organomercury remaining after 24 h incubation) [Chien 2010]; thimerosal -> Hg2+ + ? (about 13% organomercury remaining after 24 h incubation) [Chien 2010]; methylmercury chloride -> Hg2+ + ? [Mathema 2011]
Function in Staphylococcus aureus: physiological function (organomercury lyase is a key enzyme in bacterial detoxification and bioremediation of organomercurials) [Chien 2010]; metabolism (key enzyme for the detoxification and bioremediation of the organomercurial compound) [Mathema 2011]
Cloning in Staphylococcus aureus: enzyme plasmid gene in Bacillus subtilis and Escherichia coli [Laddaga 1987]; expressed in Escherichia coli BL21 (DE3) pLysS cells [Chien 2010]
Names used in Staphylococcus aureus: merB [Chien 2010, Mathema 2011]; organomercury lyase [Chien 2010, Mathema 2011]

Protein in Sporosarcina pasteurii: studied in [Pahan 1991, Pahan 1990, Pahan 1994]
Substrates and products in Sporosarcina pasteurii: phenylmercuric acetate + H+ -> benzene + Hg+ + Cl- [Pahan 1991, Pahan 1990, Pahan 1994]; thimerosal + H+ -> ? (i.e. sodium ethylmercurithiosalicylate) [Pahan 1990]; methoxy-ethyl mercury chloride + H+ -> ? [Pahan 1994]; methyl mercuric chloride + H+ -> CH4 + Hg2+ + Cl- [Pahan 1994]; thiomersol + H+ -> ? [Pahan 1994]
Cofactors in Sporosarcina pasteurii: FAD [Pahan 1990]
Activators (+) in Sporosarcina pasteurii: GSH [Pahan 1990]
KM in Sporosarcina pasteurii: 0.0095 mM for phenylmercuric acetate [Pahan 1994]; 0.0153 mM for thiomersol [Pahan 1994]; 0.02 mM for methoxy-ethyl mercury chloride [Pahan 1994]; 0.024 mM for methyl mercuric chloride [Pahan 1994]
pH optimum in Sporosarcina pasteurii: 7.4 [Pahan 1994]
Temperature optimum in Sporosarcina pasteurii: 50 °C [Pahan 1994]

Protein in Serratia marcescens: studied in [Pitts 2002]; merB (P08664) [Hong 2010]
Reaction and mechanism in Serratia marcescens: RHg+ + H+ = RH + Hg2+ (SE2 mechanism) [Pitts 2002]
Substrates and products in Serratia marcescens: p-hydroxymercuribenzoate + H+ -> Hg2+ + p-hydroxybenzoate [Pitts 2002]; RHg+ + H+ -> RH + Hg2+ [Hong 2010]
Inhibitors (-) in Serratia marcescens: dithiothreitol (50% inhibition at 0.0034 mM against 20 mM glutathion and at 0.019 mM against 20 mM cysteine) [Pitts 2002]; iodoacetamide [Pitts 2002]; N-ethylmaleimide [Pitts 2002]
KM in Serratia marcescens: 0.11-0.37 mM for p-hydroxymercuribenzoate (pH 8.0, in presence of glutathione) [Pitts 2002]; 0.31-0.6 mM for p-hydroxymercuribenzoate (pH 8.0, in presence of cysteine) [Pitts 2002]
Localisation in Serratia marcescens: cytosol [Pitts 2002, Hong 2010]
Variants in Serratia marcescens: C160S (50% inhibition by dithiothreitol in 20 mM cysteine) [Pitts 2002]
Names used in Serratia marcescens: merB [Hong 2010]; organomercurial lyase [Hong 2010]

Protein in Pseudomonas sp. K-62: merB (O07303) (The organomercurial lyase gene of plasmid pMR26 (GenBank/DDBJ accession no. D83080) is amplified by PCR using two specific primers. The pBMK01 plasmid is transformed into Agrobacterium tumefaciens LBA4404 by electroporation, and its sequence is confirmed. The ppk/merT-transgenic tobacco (T3) is then transformed with this Agrobacterium tumefaciens) [Nagata 2010a]; merB (O07303) [Nagata 2010b]
Substrates and products in Pseudomonas sp. K-62: CH3Hg+ + H+ -> Hg2+ + CH4 (the growth rates of both the wild-type and ppk/merTtransgenic tobacco callus are largely inhibited by CH3Hg+ in a dose-dependent manner) [Nagata 2010a]; CH3Hg+ + H+ -> Hg2+ + CH4 [Nagata 2010b]
Inhibitors (-) in Pseudomonas sp. K-62: CH3Hg+ (the growth rates of both the wild-type and ppk/merT-transgenic tobacco callus are largely inhibited by CH3Hg+ in a dose-dependent manner) [Nagata 2010a]
Variants in Pseudomonas sp. K-62: The organomercurial lyase gene of plasmid pMR26 (GenBank/DDBJ accession no. D83080) is amplified by PCR using two specific primers. The pBMK01 plasmid is transformed into Agrobacterium tumefaciens LBA4404 by electroporation, and its sequence is confirmed. The ppk/merT-transgenic tobacco (T3) is then transformed with this Agrobacterium tumefaciens, the tobacco callus shows more resistance to CH3Hg+ and accumulated significantly more mercury from CH3Hg+-containing medium than does the ppk/merT-transgenic and wild-type tobaccos [Nagata 2010a]
Cloning in Pseudomonas sp. K-62: co-expression in Escherichia coli DH5alpha with the luciferase gene luxAB from Vibrio harveyi [Nagata 2010b]
Application in Pseudomonas sp. K-62: environmental protection (a new transgenic tobacco plant for phytoremediation of CH3Hg+ pollution: The new ppk/merT/merB-transgenic tobacco plant, which contains the integrated bacterial merB gene encoding MerB, has the ability to tolerate and accumulate high levels of Hg2+ inside the plant cells from simulated soils, probably via a chelation mechanism of polyP with Hg2+, without releasing mercury vapor into the atmosphere) [Nagata 2010a]; environmental protection (A recombinant whole-cell bacterial sensor for highly selective and sensitive detection of bioavailable methylmercury in the environment is constructed. The biosensor carries luciferase gene as a reporter under control of a very selective Hg2+-inducible part of the mer-operon from Pseudomonas K-62 plasmid pMR26. A merB gene encoding organomercurial lyase which cleaves the C-Hg bond of methylmercury to give Hg2+ is coexpressed in the sensor.) [Nagata 2010b]
Names used in Pseudomonas sp. K-62: merB [Nagata 2010a, Nagata 2010b]; organomercurial lyase [Nagata 2010a, Nagata 2010b]

Protein in Populus deltoides: eastern cottonwood [Che 2006]
Substrates and products in Populus deltoides: RHg+ + H+ -> RH + Hg2+ [Che 2006]
Cloning in Populus deltoides: Agrobacterium tumefaciens are transfected with MerB, leaves of Populus deltoides are transfected with MerB by soaking in MerB transfected Agrobacterium tumefaciens bacteria, generation of transgenic merB Populus deltoides plants which are more resistant to organic mercury than wild-type plants in vitro, probably by converting it to Hg(II) in plant tissues [Che 2006]
Application in Populus deltoides: environmental protection (transgenic merB plants express high levels of MerB protein and show some evidence of higher resistance to the organic mercury than wild-type plants, in order to be useful in eastern cottonwood trees to degrade methylmercury at mercury contaminated aquatic sites, merB should be combined with other genes such as merA) [Che 2006]
Names used in Populus deltoides: alkylmercury mercuric-lyase [Che 2006]; merB [Che 2006]; organomercurial lyase [Che 2006]

Protein in Escherichia coli overproducing: overproducing strain [Walsh 1986]
Substrates and products in Escherichia coli overproducing: alkyl mercuric halides + H+ -> ? (primary, secondary, tertiary) [Walsh 1986]; crotonyl mercuric bromide + H+ -> crotonaldehyde + Hg2+ + Br- [Walsh 1986]; not: dimethyl mercury [Walsh 1986]; phenylmercuric chlorides + H+ -> ? [Walsh 1986]; RHg+ + H+ -> RH + Hg2+ [Walsh 1986]

References:
[Walsh 1986] Walsh, C.; Begley, T.; Walts, A. Bacterial organomercurial lyase: Mechanistic studies on a protonolytic organomercurial cleaving enzyme in mercurial detoxification (1986), Stereochem. Org. Bioorg. Transform. (Proc. Workshop, Conf. Hoechst,17th Meeting, Bartmann, W. , Sharpless, K. , eds. ), 17, 73-83.
[Walts 1988] Walts, A.; Walsh, C.T. Bacterial organomercurial lyase: Novel enzymatic protonolysis of organostannanes (1988), J. Am. Chem. Soc., 110, 1950-1953.
[Begley 1986a] Begley, T.P.; Walts, A.E.; Walsh, C.T. Mechanistic studies of a protonolytic organomercurial cleaving enzyme: bacterial organomercurial lyase (1986), Biochemistry, 25, 7192-7200.
[Begley 1986b] Begley, T.P.; Walts, A.E.; Walsh, C.T. Bacterial organomercurial lyase: overproduction, isolation, and characterization (1986), Biochemistry, 25, 7186-7192.
[Tezuka 1976] Tezuka, T.; Tonomura, K. Purification and properties of an enzyme catalyzing the splitting of carbon-mercury linkages from mercury-resistant Pseudomonas K-62 strain. I. Splitting enzyme 1 (1976), J. Biochem., 80, 79-87.
[Griffin 1987] Griffin, H.G.; Foster, T.J.; Silver, S.; Misra, T.K. Cloning and DNA sequence of the mercuric- and organomercurial-resistance determinants of plasmid pDU1358 (1987), Proc. Natl. Acad. Sci. USA, 84, 3112-3116.
[Izaki 1985] Izaki, K.; Aoki, T.; Takahashi, H. Degradation of organomercurials in Becillus cereus (1985), Agric. Biol. Chem., 49, 2413.
[Laddaga 1987] Laddaga, R.A.; Chu, L.; Misra, T.K.; Silver, S. Nucleotide sequence and expression of the mercurial-resistance operon from Staphylococcus aureus plasmid pI258 (1987), Proc. Natl. Acad. Sci. USA, 84, 5106-5110.
[Pahan 1991] Pahan, K.; Gachhui, R.; Ray, S.; Chaudhuri, J.; Mandal, A. A PMA degrading constitutive organomercurial lyase in a broad-spectrum mercury resistant Bacillus pasteurii strain DR2 (1991), Indian J. Exp. Biol., 29, 1147-1149.
[Pahan 1990] Pahan, K.; Ray, S.; Gachhui, R.; Chaudhuri, J.; Mandal, A. Effect of thiol compounds and flavins on mercury and organomercurial degrading enzymes in mercury resistant aquatic bacteria (1990), Bull. Environ. Contam. Toxicol., 44, 216-223.
[Pahan 1994] Pahan, K.; Ghosh, D.K.; Ray, S.; Gachhui, R.; Chaudhuri, J.; Mandal, A. Mercury and organomercurial degrading enzymes in a broad-spectrum Hg-resistant strain of Bacillus pasteurii (1994), Bull. Environ. Contam. Toxicol., 52, 582-589.
[Pitts 2002] Pitts, K.E.; Summers, A.O. The roles of thiols in the bacterial organomercurial lyase (MerB) (2002), Biochemistry, 41, 10287-10296.
[Huang 1999] Huang, C.C.; Narita, M.; Yamagata, T.; Endo, G. Identification of three merB genes and characterization of a broad-spectrum mercury resistance module encoded by a class II transposon of Bacillus megaterium strain MB1 (1999), Gene, 239, 361-366.
[Bizily 2000] Bizily, S.P.; Rugh, C.L.; Meagher, R.B. Phytodetoxification of hazardous organomercurials by genetically engineered plants (2000), Nat. Biotechnol., 18, 213-217.
[Bizily 2003] Bizily, S.P.; Kim, T.; Kandasamy, M.K.; Meagher, R.B. Subcellular targeting of methylmercury lyase enhances its specific activity for organic mercury detoxification in plants (2003), Plant Physiol., 131, 463-471.
[Benison 2004] Benison, G.C.; Di Lello, P.; Shokes, J.E.; Cosper, N.J.; Scott, R.A.; Legault, P.; Omichinski, J.G. A stable mercury-containing complex of the organomercurial lyase MerB: catalysis, product release, and direct transfer to MerA (2004), Biochemistry, 43, 8333-8345.
[Murtaza 2005] Murtaza, I.; Dutt, A.; Mushtaq, D.; Ali, A. Molecular cloning and genetic analysis of functional merB gene from indian isolates of Escherichia coli (2005), Curr. Microbiol., 51, 297-302.
[Che 2006] Che, D.; Meagher, R.B.; Rugh, C.L.; Kim, T.; Heaton, A.C.; Merkle, S.A. Expression of organomercurial lyase in eastern cottonwood enhances organomercury resistance (2006), In Vitro Cell. Dev. Biol. Plant, 42, 228-234.
[Melnick 2007] Melnick, J.G.; Parkin, G. Cleaving mercury-alkyl bonds: a functional model for mercury detoxification by MerB (2007), Science, 317, 225-227.
[Kotrba 2009] Kotrba, P.; Najmanova, J.; Macek, T.; Ruml, T.; Mackova, M. Genetically modified plants in phytoremediation of heavy metal and metalloid soil and sediment pollution (2009), Biotechnol. Adv., 27, 799-810.
[Lafrance-Vanasse 2009] Lafrance-Vanasse, J.; Lefebvre, M.; Di Lello, P.; Sygusch, J.; Omichinski, J.G. Crystal structures of the organomercurial lyase MerB in its free and mercury-bound forms: insights into the mechanism of methylmercury degradation (2009), J. Biol. Chem., 284, 938-944.
[Nagata 2010a] Nagata, T.; Morita, H.; Akizawa, T.; Pan-Hou, H. Development of a transgenic tobacco plant for phytoremediation of methylmercury pollution (2010), Appl. Microbiol. Biotechnol., 87, 781-786.
[Parks 2009] Parks, J.M.; Guo, H.; Momany, C.; Liang, L.; Miller, S.M.; Summers, A.O.; Smith, J.C. Mechanism of Hg-C protonolysis in the organomercurial lyase MerB (2009), J. Am. Chem. Soc., 131, 13278-13285.
[Nagata 2010b] Nagata, T.; Muraoka, T.; Kiyonoa, M.; Pan-Hou, H. Development of a luminescence-based biosensor for detection of methylmercury (2010), J. Toxicol. Sci., 35, 231-234.
[Li 2010] Li, X.; Liao, R.Z.; Zhou, W.; Chen, G. DFT studies of the degradation mechanism of methyl mercury activated by a sulfur-rich ligand (2010), Phys. Chem. Chem. Phys., 12, 3961-3971.
[Hong 2010] Hong, B.; Nauss, R.; Harwood, I.M.; Miller, S.M. Direct measurement of mercury(II) removal from organomercurial lyase (MerB) by tryptophan fluorescence: NmerA domain of coevolved gamma-proteobacterial mercuric ion reductase (MerA) is more efficient than MerA catalytic core or glutathione (2010), Biochemistry, 49, 8187-8196.
[Chien 2010] Chien, M.F.; Narita, M.; Lin, K.H.; Matsui, K.; Huang, C.C.; Endo, G. Organomercurials removal by heterogeneous merB genes harboring bacterial strains (2010), J. Biosci. Bioeng., 110, 94-98.
[Sone 2013] Sone, Y.; Mochizuki, Y.; Koizawa, K.; Nakamura, R.; Pan-Hou, H.; Itoh, T.; Kiyono, M. Mercurial-resistance determinants in Pseudomonas strain K-62 plasmid pMR68 (2013), AMB Express, 3, 41.
[Mathema 2011] Mathema, V.B.; Thakuri, B.C.; Sillanpaeae, M. Bacterial mer operon-mediated detoxification of mercurial compounds: a short review (2011), Arch. Microbiol., 193, 837-844.
[Wahba 2016] Wahba, H.M.; Lecoq, L.; Stevenson, M.; Mansour, A.; Cappadocia, L.; Lafrance-Vanasse, J.; Wilkinson, K.J.; Sygusch, J.; Wilcox, D.E.; Omichinski, J.G. Structural and biochemical characterization of a copper-binding mutant of the organomercurial lyase MerB insight into the key role of the active site aspartic acid in Hg-carbon bond cleavage and metal binding specificity (2016), Biochemistry, 55, 1070-1081 .
[Wahba 2017] Wahba, H.M.; Stevenson, M.J.; Mansour, A.; Sygusch, J.; Wilcox, D.E.; Omichinski, J.G. Structural and biochemical characterization of organotin and organolead compounds binding to the organomercurial lyase MerB provide new insights into its mechanism of carbon-metal bond cleavage (2017), J. Am. Chem. Soc., 139, 910-921 .
[Silva 2015] Silva, P.; Rodrigues, V. Mechanistic pathways of mercury removal from the organomercurial lyase active site (2015), PeerJ, 2015, e1127 .